EC 4.2.1.46: dTDP-glucose 4,6-dehydratase (BRENDA) (part 1 of 2)
Reaction: dTDP-alpha-D-glucose = dTDP-4-dehydro-6-deoxy-alpha-D-glucose + H2O
Class: Lyases > Carbon-oxygen lyases > Hydro-lyases
Synonyms: Thymidine diphosphoglucose oxidoreductase, Thymidine diphospho-D-glucose 4,6-dehydratase, TDP-glucose oxidoreductase, Thymidine diphosphate D-glucose oxidoreductase, dTDP-D-glucose oxidoreductase, dTDP-D-glucose 4,6-dehydratase, TDP-D-glucose 4,6-dehydratase, UDP-D-glucose 4,6-dehydratase, TDPDH, DesIV, RmlB, Ugd, RmbB, dTDP-glucose-4,6-dehydratase, dTGD, thymidine diphosphate-glucose 4,6-dehydratase, rml-2
BRENDA pathways: dTDPLrhamnose biosynthesis; macrolide antibiotic biosynthesis
KEGG pathways: Amino sugar and nucleotide sugar metabolism; Biosynthesis of secondary metabolites; Polyketide sugar unit biosynthesis; Streptomycin biosynthesis
MetaCyc pathways: UDP-beta-L-rhamnose biosynthesis; dTDP-3-acetamido-3,6-dideoxy-alpha-D-glucose biosynthesis; dTDP-3-acetamido-alpha-D-fucose biosynthesis; dTDP-4-O-demethyl-beta-L-noviose biosynthesis; dTDP-6-deoxy-alpha-D-allose biosynthesis; dTDP-D-desosamine biosynthesis; dTDP-L-daunosamine biosynthesis; dTDP-N-acetylthomosamine biosynthesis; dTDP-N-acetylviosamine biosynthesis; dTDP-alpha-D-forosamine biosynthesis; dTDP-alpha-D-mycaminose biosynthesis; dTDP-alpha-D-olivose, dTDP-alpha-D-oliose and dTDP-alpha-D-mycarose biosynthesis; dTDP-alpha-D-ravidosamine and dTDP-4-acetyl-alpha-D-ravidosamine biosynthesis; dTDP-beta-D-fucofuranose biosynthesis; dTDP-beta-L-4-epi-vancosamine biosynthesis; dTDP-beta-L-digitoxose biosynthesis; dTDP-beta-L-megosamine biosynthesis; dTDP-beta-L-mycarose biosynthesis; dTDP-beta-L-olivose biosynthesis; dTDP-beta-L-rhamnose biosynthesis; dTDP-sibirosamine biosynthesis

Vara, J.A.; Hutchinson, C.R. Purification of thymidine-diphospho-D-glucose 4,6-dehydratase from an erythromycin-producing strain of Saccharospora erythraea by high resolution liquid chromatography (1988), J. Biol. Chem., 263, 14992-14995.
Organisms: Saccharopolyspora erythraea
Natural substrates and products: dTDP-glucose -> ? (key role in biosynthesis of macrolides and other types of antibiotics)
Substrates and products: dTDP-glucose -> dTDP-4-dehydro-6-deoxy-D-glucose + H2O
Cofactors: NAD+
Inhibitors (-): TDP; TTP
KM: 0.019 mM for NAD+; 0.034 mM for dTDPglucose
Specific activity: 0.4 µmol/min/mg (dTDPglucose)
Subunits: dimer (2 * 36000, SDS-PAGE)
Molecular weight: 36000 Da (2 * 36000, SDS-PAGE); 60000 Da (gel filtration)
pH optimum: 7.5 (dTDPglucose, assay at)
Storage: 50% loss of activity during storage at -20¦C or -80¦C for less than 1 week

Matern, H.; Brillinger, G.U.; Pape, H. Stoffwechselprodukte von Mikroorganismen. 114. Mitteilung. Thymidin-diphospho-D-glucose oxidoreduktase aus Streptomyces rimosus (1973), Arch. Mikrobiol., 88, 37-48.
Organisms: Streptomyces rimosus
Natural substrates and products: dTDP-glucose -> ? (activity increases during stationary growth phase)
Substrates and products: dTDP-glucose -> dTDP-4-dehydro-6-deoxy-D-glucose + H2O
Cofactors: NAD+
Inhibitors (-): p-chloromercuribenzoate; TDP (competitive inhibitor); TMP (competitive inhibitor)
KM: 0.093 mM for dTDPglucose
Specific activity: 0.04 µmol/min/mg (dTDPglucose)
pH optimum: 7.2 (dTDPglucose)
pH stability: 7.5-9 (rapid inactivation at acidic pH)
Storage: 60% loss of activity during storage in 0.025 M potassium phosphate or 0.025 M Tris-HCl at 0¦C for 24 hours, stable for several days at 0¦C and buffer concentrations of 0.25 M or 20% glycerol or 34% sucrose; stable for several weeks at -20¦C

Glaser, L.; Zarkowsky, H. Dehydration in nucleotide-linked deoxysugar synthesis (1971), The Enzymes, 3rd Ed. (Boyer, P. D. , ed. ), 5, 465-480.
Organisms: Escherichia coli
Natural substrates and products: dTDP-glucose -> ?
Substrates and products: dTDP-glucose -> dTDP-4-dehydro-6-deoxy-D-glucose + H2O
Cofactors: NAD+ (1 mol of bound NAD+ per mol of enzyme)
Inhibitors (-): dTDP-6-deoxy-D-galactose; dTDP-6-deoxy-D-glucose; TDP; TTP
KM: 0.07 mM for dTDPglucose
Subunits: dimer (2 * 40000, gel filtration)
Molecular weight: 40000 Da (2 * 40000, gel filtration); 78000 Da (gel filtration); 78000 Da (sedimentation equilibrium centrifugation); 88000 Da (sedimentation equilibrium centrifugation)
pH optimum: 8 (dTDPglucose)

Zarkowsky, H.; Lipkin, E.; Glaser, L. The mechanism of 6-deoxyhexose synthesis. V. The relation of pyridine nucleotide to the structure of the deoxythymidine diphosphate-glucose oxidoreductase (1970), J. Biol. Chem., 245, 6599-6606.
Organisms: Escherichia coli
Natural substrates and products: dTDP-glucose -> ?
Substrates and products: dTDP-glucose -> dTDP-4-dehydro-6-deoxy-D-glucose + H2O
Cofactors: NAD+ (1 mol of bound NAD+ per mol of enzyme); NAD+ (role of NAD+ in catalysis)
Inhibitors (-): dTDP-6-deoxy-D-glucose; p-hydroxymercuribenzoate
Subunits: dimer (2 * 40000, gel filtration)
Molecular weight: 40000 Da (2 * 40000, gel filtration); 78000 Da (gel filtration)

Zarkowsky, H.; Lipkin, E.; Glaser, L. The mechanism of 6-deoxyhexose synthesis. IV. The role of pyridine nucleotide in substrate release (1970), Biochem. Biophys. Res. Commun., 38, 787-793.
Organisms: Escherichia coli
Natural substrates and products: dTDP-glucose -> ?
Substrates and products: dTDP-glucose -> dTDP-4-dehydro-6-deoxy-D-glucose + H2O
Cofactors: NAD+ (role of NAD+ in catalysis)
Inhibitors (-): dTDP-6-deoxy-D-galactose (competitive inhibitor); dTDP-6-deoxy-D-glucose (competitive inhibitor)
KM: 0.05 mM for dTDPglucose

Wang, S.F.; Gabriel, O. Biological mechanisms involved in the formation of deoxysugars. VI. Role and function of enzyme-bound nicotinamide adenine dinucleotide in thymidine diphosphate D-glucose oxidoreductase (1970), J. Biol. Chem., 245, 8-14.
Organisms: Escherichia coli
Natural substrates and products: dTDP-glucose -> ?
Substrates and products: dTDP-glucose -> dTDP-4-dehydro-6-deoxy-D-glucose + H2O
Cofactors: NAD+ (role of NAD+ in catalysis)
Inhibitors (-): dTDP-6-deoxy-D-glucose

Zarkowsky, H.; Glaser, L. The mechanism of 6-deoxyhexose synthesis. III. Purification of deoxythymidine diphosphate-glucose oxidoreductase (1969), J. Biol. Chem., 244, 4750-4756.
Organisms: Escherichia coli
Natural substrates and products: dTDP-glucose -> ?
Substrates and products: dTDP-glucose -> dTDP-4-dehydro-6-deoxy-D-glucose + H2O; dUDP-glucose -> dUDP-4-dehydro-6-deoxy-D-glucose + H2O
Cofactors: NAD+ (1 mol of bound NAD+ per mol of enzyme)
Inhibitors (-): Ag+ (irreversible); p-hydroxymercuribenzoate (complete inhibition after incubation with 10 mM for 15 min at 25¦C, recovery of activity with 2-mercaptoethanol)
KM: 0.07 mM for dTDPglucose; 2.2 mM for dUDPglucose
Specific activity: 4.2 µmol/min/mg (dTDPglucose)
Molecular weight: 78000 Da (sedimentation equilibrium centrifugation)
pH optimum: 8-8.5 (dTDPglucose)
pH range: 7-9 (at pH 7.0 50% of activity at pH 8.0, at pH 9.0 90% of activity at pH 8.0)

Wang, S.F.; Gabriel, O. Biological mechanisms involved in the formation of deoxysugars. V. Isolation and characterization of thymidine diphosphate D-glucose oxidoreductase from Escherichia coli B (1969), J. Biol. Chem., 244, 3430-3437.
Organisms: Escherichia coli
Natural substrates and products: dTDP-glucose -> ?
Substrates and products: dTDP-glucose -> dTDP-4-dehydro-6-deoxy-D-glucose + H2O
Cofactors: NAD+ (1 mol of bound NAD+ per mol of enzyme)
Inhibitors (-): dTDP-6-deoxy-D-glucose; p-chloromercuriphenylsulfonate (partial reactivation with cysteine and NAD+)
KM: 0.071 mM for dTDPglucose
Specific activity: 12.3 µmol/min/mg (dTDPglucose)
Molecular weight: 88000 Da (sedimentation equilibrium centrifugation)
pH optimum: 8.5 (dTDPglucose)
Storage: stable at -12¦C, 10% loss of activity during storage at room temperature for 1 h, loss of activity upon repeated freezing and thawing

Melo, A.; Elliott, W.H.; Glaser, L. The mechanism of 6-deoxyhexose synthesis. I. Intramolecular hydrogen transfer catalyzed by deoxythymidine diphosphate-D-glucose oxidoreductase (1968), J. Biol. Chem., 243, 1467-1474.
Organisms: Escherichia coli
Natural substrates and products: dTDP-glucose -> ?
Substrates and products: dTDP-glucose -> dTDP-4-dehydro-6-deoxy-D-glucose + H2O
Cofactors: NAD+
Storage: stable for several months at -15ÂŚC

Gilbert, J.M.; Matsuhashi, M.; Strominger, J.L. Thymidine diphosphate 4-acetamido-4,6-dideoxyhexoses. II. Purification and properties of thymidine diphosphate D-glucose oxidoreductase (1965), J. Biol. Chem., 240, 1305-1308.
Organisms: Escherichia coli
Natural substrates and products: dTDP-glucose -> ?
Substrates and products: dTDP-glucose -> dTDP-4-dehydro-6-deoxy-D-glucose + H2O
Cofactors: NAD+
Inhibitors (-): p-chloromercuriphenylsulfonate (partial reactivation with cysteine and NAD+)
KM: 0.027 mM for dTDPglucose; 0.1-0.2 mM for NAD+
Specific activity: 2 µmol/min/mg (dTDPglucose)
pH optimum: 8.5 (dTDPglucose)
Storage: 10% loss of activity during storage at 0¦C for 1 week; stable for several weeks at -20¦C

Romana, L.K.; Santiago, F.S.; Reeves, P.R. High level expression and purification of dThymidine diphospho-D-glucose 4,6-dehydratase (rfbB) from Salmonella serovar typhimurium LT2 (1991), Biochem. Biophys. Res. Commun., 174, 846-852.
Organisms: Salmonella enterica subsp. enterica serovar Typhimurium
Natural substrates and products: dTDP-glucose -> ?
Substrates and products: dTDP-glucose -> dTDP-4-dehydro-6-deoxy-D-glucose + H2O; not: ADPglucose, CDPglucose, UDPglucose, GDPglucose, UDPgalactose, dTDPmannose, CTP and dTTP
Cofactors: NAD+
Inhibitors (-): p-chloromercuriphenylsulfonate (complete inactivation with 0.01M; complete reactivation after addition of 2-mercaptoethanol, NAD+ and cysteine)
KM: 0.427 mM for dTDPglucose
Specific activity: 930 µmol/min/mg (dTDPglucose)
Subunits: dimer (2 * 43000, SDS-PAGE)
Molecular weight: 43000 Da (2 * 43000, SDS-PAGE); 77000 Da (gel filtration)
pH optimum: 8.5 (dTDPglucose)
Temperature optimum: 35 °C (dTDPglucose)
Cloning: expression in Escherichia coli
Purification: expression in Escherichia coli

Linton, K.J.; Jarvis, B.W.; Hutchinson, C.R. Cloning of the genes encoding thymidine diphosphoglucose 4,6-dehydratase and thymidine diphospho-4-keto-6-deoxyglucose 3,5-epimerase from the erythomycin-producing Saccharopolyspora erythraea (1995), Gene, 153, 33-40.
Organisms: Saccharopolyspora erythraea
Substrates and products: dTDP-glucose -> dTDP-4-dehydro-6-deoxy-D-glucose + H2O
Cloning: expression in Escherichia coli

Naundorf, A.; Klaffke, W. Substrate specificity of native dTDP-D-glucose-4,6-dehydratase. Chemo-enzymatic syntheses of artificial and naturally occuring deoxy sugars (1996), Carbohydr. Res., 285, 141-150.
Organisms: Escherichia coli
Substrates and products: dTDP-3-azido-3-deoxy-D-glucose -> dTDP-3-azido-3,6-dideoxy-alpha-D-xylo-hexopyran-4-ulose; dTDP-3-deoxy-D-glucose -> dTDP-3,6-dideoxy-alpha-D-erythro-hexopyran-4-ulose; dTDP-glucose -> dTDP-4-dehydro-6-deoxy-D-glucose + H2O
KM: 0.08 mM for dTDPglucose; 0.2 mM for dTDP-3-deoxyglucose; 0.3 mM for dTDP-3-azido-3-deoxyglucose
Specific activity: 1.5 µmol/min/mg (dTDP-3-azido-3-deoxyglucose); 2.2 µmol/min/mg (dTDP-3-deoxyglucose); 4.3 µmol/min/mg (dTDPglucose)
Application: synthesis (hemo-enzymatic syntheses of artificial and naturally occuring deoxysugars)

Stein, A.; Kula, M.R.; Elling, L. Combined preparative enzymatic synthesis of dTDP-6-deoxy-4-keto-D-glucose from dTDP and sucrose (1998), Glycoconj. J., 15, 139-145.
Organisms: Salmonella enterica subsp. enterica serovar Typhimurium
Substrates and products: dTDP-glucose -> dTDP-4-dehydro-6-deoxy-D-glucose + H2O
KM: 0.0072 mM for dTDPglucose
Specific activity: 4.4 µmol/min/mg (dTDPglucose)
pH optimum: 7.7-8.3 (dTDPglucose)
Stability: 50% residual acivity after incubation at 37¦C, pH 7.0 for 2 hours, 50% residual acivity after incubation at 25¦C, pH 7.0 for 34 hours, 50% residual acivity after incubation at 25¦C, pH 8.0 for 116 hours; enzyme can be stabilized by ammonium sulfate, 2.8 M, or bovine serum albumine, 1 mg/ml
Purification: expression in Escherichia coli
Application: synthesis (Synthesis of dTDP-6-deoxy-4-keto-D-glucose (intermediate for synthesis of activated deoxysugars))

Thompson, M.W.; Strohl, W.R.; Floss, H.G. Purification and characterization of TDP-D-glucose 4,6-dehydratase from anthracycline-producing streptomycetes (1992), J. Gen. Microbiol., 138, 779-786.
Organisms: Streptomyces peucetius, Streptomyces sp. C5
Natural substrates and products: dTDP-glucose -> ? [Streptomyces peucetius, Streptomyces sp. C5]
Substrates and products: not: ADPglucose, ADPmannose, GDPmannose, GDPglucose, UDPgalactose [Streptomyces peucetius, Streptomyces sp. C5]
Cofactors: NAD+ [Streptomyces peucetius, Streptomyces sp. C5]
Inhibitors (-): TDP (58% inhibition at 2 mM) [Streptomyces peucetius]; TDP (62% inhibition at 2 mM) [Streptomyces sp. C5]; TMP (23% inhibition at 2 mM) [Streptomyces peucetius]; TMP (25% inhibition at 2 mM) [Streptomyces sp. C5]; TTP (40% inhibition at 2 mM) [Streptomyces peucetius]; TTP (37% inhibition at 2 mM) [Streptomyces sp. C5]
KM: 0.019 mM for NAD+ [Streptomyces sp. C5]; 0.02 mM for NAD+ [Streptomyces peucetius]; 0.031 mM for dTDPglucose [Streptomyces sp. C5]; 0.035 mM for dTDPglucose [Streptomyces peucetius]
Specific activity: 0.2 µmol/min/mg (dTDPglucose) [Streptomyces peucetius]; 0.31 µmol/min/mg (dTDPglucose) [Streptomyces sp. C5]
Subunits: dimer (2 * 36000, gel filtration, SDS-PAGE) [Streptomyces peucetius]; dimer (2 * 39000, gel filtration, SDS-PAGE) [Streptomyces sp. C5]
Molecular weight: 36000 Da (2 * 36000, gel filtration, SDS-PAGE) [Streptomyces peucetius]; 39000 Da (2 * 39000, gel filtration, SDS-PAGE) [Streptomyces sp. C5]
pH optimum: 7.6 (dTDPglucose) [Streptomyces sp. C5]; 7.8 (dTDPglucose) [Streptomyces peucetius]

Allard, S.T.; Giraud, M.F.; Whitfield, C.; Messner, P.; Naismith, J.H. The purification, crystallization and structural elucidation of dTDP-D-glucose 4,6-dehydratase (RmlB), the second enzyme of the dTDP-L-rhamnose synthesis pathway from Salmonella enterica serovar typhimurium (2000), Acta Crystallogr. Sect. D, 56, 222-225.
Organisms: Salmonella enterica
Protein: serovar typhimurium
Natural substrates and products: dTDP-glucose -> dTDP-4-dehydro-6-deoxy-D-glucose + H2O (second enzyme of the dTDP-L-rhamnose synthesis pathway)
Crystal structure: sitting-drop vapour-diffusion technique. Diffraction data obtained to a resolution of 2.8 A on a single frozen RmlB crystal which belongs to space group P2(1) with unit-cell parameters a = 111.85, b = 87.77, c = 145.66 A, beta = 131.53°
Purification: recombinant enzyme
Names used: RmlB

Gross, J.W.; Hegeman, A.D.; Vestling, M.M.; Frey, P.A. Characterization of enzymatic processes by rapid mix-quench mass spectrometry: the case of dTDP-glucose 4,6-dehydratase (2000), Biochemistry, 39, 13633-13640.
Organisms: Escherichia coli
Protein: rffG (P27830)
Substrates and products: dTDP-glucose -> dTDP-4-dehydro-6-deoxy-D-glucose + H2O (the single-turnover kinetic mechanism for the reaction is determined by rapid mix-chemical quench mass spectrometry. NAD+ initially oxidizes glucosyl C4 of dTDP-glucose to NADH and dTDP-4-ketoglucose. Next water is eliminated between C5 and C6 of dTDP-4-ketoglucose to form dTDP-4-ketoglucose-5,6-ene. Hydride transfer from NADH to C6 of dTDP-4-ketoglucose-5,6-ene regenerates NAD+ and produces the product dTDP-4-keto-4-deoxyglucose)
Cofactors: NAD+

Gross, J.W.; Hegeman, A.D.; Gerratana, B.; Frey, P.A. Dehydration is catalyzed by glutamate-136 and aspartic acid-135 active site residues in Escherichia coli dTDP-glucose 4,6-dehydratase (2001), Biochemistry, 40, 12497-12504.
Organisms: Escherichia coli
Protein: rffG (P27830)
Substrates and products: dTDP-6-fluoro-6-deoxyglucose -> dTDP-4-keto-6-deoxyglucose + F- (substrate undergoes fluoride ion elimination instead of dehydration); dTDP-glucose -> dTDP-4-dehydro-6-deoxy-D-glucose + H2O (the conversion takes place in three steps: dehydrogenation to dTDP-4-ketoglucose, dehydration to dTDP-4-ketoglucose-5,6-ene and rereduction of C6 to the methyl group. Asp135 and Glu136 are the acid and base catalysts, respectively of the dehydration step)
Cofactors: NAD+ (tightly bound)
kcat: 0.000064 s-1 for dTDP-6-fluoro-6-deoxyglucose (mutant enzyme E136A); 0.000065 s-1 for dTDP-6-fluoro-6-deoxyglucose (mutant enzyme K199R); 0.00013 s-1 for dTDP-6-fluoro-6-deoxyglucose (mutant enzyme D135N/E136Q); 0.00017 s-1 for dTDP-6-fluoro-6-deoxyglucose (mutant enzyme K199M); 0.00023 s-1 for dTDP-6-fluoro-6-deoxyglucose (mutant enzyme E198Q); 0.00064 s-1 for dTDP-6-fluoro-6-deoxyglucose (mutant enzyme E136Q); 0.0014 s-1 for dTDP-6-fluoro-6-deoxyglucose (mutant enzyme Y301F); 0.017 s-1 for dTDP-glucose (mutant enzyme E136A); 0.017 s-1 for dTDP-glucose (mutant enzyme K199R); 0.019 s-1 for dTDP-glucose (mutant enzyme E198Q); 0.022 s-1 for dTDP-glucose (mutant enzyme D135A); 0.024 s-1 for dTDP-glucose (mutant enzyme D135N/E136Q); 0.029 s-1 for dTDP-6-fluoro-6-deoxyglucose (mutant enzyme D135A); 0.0395 s-1 for dTDP-glucose (mutant enzyme D135N); 0.042 s-1 for dTDP-glucose (mutant enzyme Y301F); 0.0425 s-1 for dTDP-glucose (mutant enzyme K199M); 0.044 s-1 for dTDP-6-fluoro-6-deoxyglucose (wild-type enzyme); 0.053 s-1 for dTDP-6-fluoro-6-deoxyglucose (mutant enzyme D135N); 0.073 s-1 for dTDP-glucose (mutant enzyme E136Q); 4.9 s-1 for dTDP-glucose (wild-type enzyme)
Variants: D135135N/E136Q (the turnover number for dTDP-6-fluoro-6-deoxyglucose is 340fold lower than that of the wild-type enzyme, the turnover number for dTDP-glucose is 204fold lower than that of the wild-type enzyme); D135A (the steady-state rate of conversion of dTDP-6-fluoro-6-deoxyglucose to dTDP-4-keto-6-deoxyglucose is identical to that of wild-type. The turnover number for dTDP-6-fluoro-6-deoxyglucose is 1.5fold lower than that of the wild-type enzyme, the turnover number for dTDP-glucose is 223fold lower than that of the wild-type enzyme); D135N (the steady-state rate of conversion of dTDP-6-fluoro-6-deoxyglucose to dTDP-4-keto-6-deoxyglucose is identical to that of wild-type. The turnover number for dTDP-6-fluoro-6-deoxyglucose is 1.2fold higher than that of the wild-type enzyme, the turnover number for dTDP-glucose is 124fold lower than that of the wild-type enzyme); E136A (the turnover number for dTDP-6-fluoro-6-deoxyglucose is 690fold lower than that of the wild-type enzyme, the turnover number for dTDP-glucose is 288fold lower than that of the wild-type enzyme); E136Q (the turnover number for dTDP-6-fluoro-6-deoxyglucose is 69fold lower than that of the wild-type enzyme, the turnover number for dTDP-glucose is 67fold lower than that of the wild-type enzyme); E198Q (the turnover number for dTDP-6-fluoro-6-deoxyglucose is 190fold lower than that of the wild-type enzyme, the turnover number for dTDP-glucose is 258fold lower than that of the wild-type enzyme); K199M (the turnover number for dTDP-6-fluoro-6-deoxyglucose is 260fold lower than that of the wild-type enzyme, the turnover number for dTDP-glucose is 115fold lower than that of the wild-type enzyme); K199R (the turnover number for dTDP-6-fluoro-6-deoxyglucose is 680fold lower than that of the wild-type enzyme, the turnover number for dTDP-glucose is 288fold lower than that of the wild-type enzyme); Y301F (the turnover number for dTDP-6-fluoro-6-deoxyglucose is 31fold lower than that of the wild-type enzyme, the turnover number for dTDP-glucose is 117fold lower than that of the wild-type enzyme)

Hegeman, A.D.; Gross, J.W.; Frey, P.A. Probing catalysis by Escherichia coli dTDP-glucose-4,6-dehydratase: identification and preliminary characterization of functional amino acid residues at the active site (2001), Biochemistry, 40, 6598-6610.
Organisms: Escherichia coli
Protein: rffG (P27830)
Substrates and products: dTDP-glucose -> dTDP-4-dehydro-6-deoxy-D-glucose + H2O; UDP-D-glucose -> UDP-4-dehydro-6-deoxy-D-glucose + H2O
Cofactors: NADH (45% of the wild-type enzyme contains NADH during steady-state turnover for each variant by adding a large excess of dTDPglucose, 9% of mutant enzyme D135N, 30% of mutant enzyme D135A, 3% of mutant enzyme E136Q and H232N, 2% of mutant enzyme K199M and K199R, 39% of mutant enzyme Y301F, 8% of mutant enzyme C187A and less than 0.5% of mutant enzymes D135N/E136Q, E198Q, N190D, N190A and H232Q)
Inhibitors (-): dTDP-galactose; dTDP-xylose
Ki: 0.0112 mM for dTDP-xylose (pH 7.5, 37°C, wild-type enzyme); 0.097 mM for dTDP-galactose (pH 7.5, 37°C, wild-type enzyme)
KM: 0.001 mM for dTDP-glucose (pH 7.5, 37°C, mutant enzyme C187A); 0.0015 mM for dTDP-glucose (pH 7.5, 37°C, mutant enzyme C187S); 0.0033 mM for dTDP-glucose (pH 7.5, 37°C, mutant enzyme H232A); 0.005 mM for dTDP-glucose (pH 7.5, 37°C, mutant enzyme H232N); 0.0055 mM for dTDP-glucose (pH 7.5, 37°C, mutant enzyme N190A); 0.006 mM for dTDP-glucose (pH 7.5, 37°C, wild-type enzyme); 0.007 mM for dTDP-glucose (pH 7.5, 37°C, mutant enzyme D135A); 0.0073 mM for dTDP-glucose (pH 7.5, 37°C, mutant enzyme N190H); 0.0079 mM for dTDP-glucose (pH 7.5, 37°C, mutant enzyme D135N); 0.008 mM for dTDP-glucose (pH 7.5, 37°C, mutant enzyme H232Q); 0.008 mM for dTDP-glucose (pH 7.5, 37°C, mutant enzyme K199M); 0.009 mM for dTDP-glucose (pH 7.5, 37°C, mutant enzyme E136Q); 0.011 mM for dTDP-glucose (pH 7.5, 37°C, mutant enzyme E198Q); 0.012 mM for dTDP-glucose (pH 7.5, 37°C, mutant enzyme E136A); 0.013 mM for dTDP-glucose (pH 7.5, 37°C, mutant enzyme K199R); 0.019 mM for dTDP-glucose (pH 7.5, 37°C, mutant enzyme D135N/E136Q); 0.025 mM for dTDP-glucose (pH 7.5, 37°C, mutant enzyme N190D); 0.031 mM for dTDP-glucose (pH 7.5, 37°C, mutant enzyme Y301F); 2.2 mM for dTDP-glucose (pH 7.5, 37°C, wild-type enzyme); 30 mM for UDP-glucose (pH 7.5, 37°C, wild-type enzyme)
kcat: 0.0089 s-1 for dTDP-glucose (pH 7.5, 37°C, mutant enzyme N190A); 0.011 s-1 for dTDP-glucose (pH 7.5, 37°C, mutant enzyme N190D); 0.017 s-1 for dTDP-glucose (pH 7.5, 37°C, mutant enzyme E136A); 0.017 s-1 for dTDP-glucose (pH 7.5, 37°C, mutant enzyme K199R); 0.019 s-1 for dTDP-glucose (pH 7.5, 37°C, mutant enzyme E198Q); 0.022 s-1 for dTDP-glucose (pH 7.5, 37°C, mutant enzyme D135A); 0.0226 s-1 for dTDP-glucose (pH 7.5, 37°C, mutant enzyme N190H); 0.024 s-1 for UDP-glucose (pH 7.5, 37°C, wild-type enzyme); 0.024 s-1 for dTDP-glucose (pH 7.5, 37°C, mutant enzyme D135N/E136Q); 0.0395 s-1 for dTDP-glucose (pH 7.5, 37°C, mutant enzyme D135N); 0.042 s-1 for dTDP-glucose (pH 7.5, 37°C, mutant enzyme Y301F); 0.0425 s-1 for dTDP-glucose (pH 7.5, 37°C, mutant enzyme K199M); 0.043 s-1 for dTDP-glucose (pH 7.5, 37°C, mutant enzyme H232Q); 0.073 s-1 for dTDP-glucose (pH 7.5, 37°C, mutant enzyme E136Q); 0.085 s-1 for dTDP-glucose (pH 7.5, 37°C, mutant enzyme H232A); 0.52 s-1 for dTDP-glucose (pH 7.5, 37°C, mutant enzyme C187A); 0.72 s-1 for dTDP-glucose (pH 7.5, 37°C, mutant enzyme H232N); 1.2 s-1 for dTDP-glucose (pH 7.5, 37°C, mutant enzyme C187S); 1.9 s-1 for dTDP-glucose (pH 7.5, 18°C, wild-type enzyme); 4.9 s-1 for dTDP-glucose (pH 7.5, 37°C, wild-type enzyme); 6.08 s-1 for dTDP-glucose (pH 7.5, 37°C, mutant enzyme C187A); 6.08 s-1 for dTDP-glucose (pH 7.5, 37°C, mutant enzyme H232N)
Variants: C187A (9.4fold decrease in turnover number for dTDP-glucose compared to wild-type value, 6fold decrease in KM-value for dTDP-glucose compared to wild-type value. 8% of the mutant enzyme contains NADH during steady-state turnover by adding a large excess of dTDPglucose, compared to 45% of the wild-type enzyme); C187S (4.1fold decrease in turnover number for dTDP-glucose compared to wild-type value, 4fold decrease in KM-value for dTDP-glucose compared to wild-type value. 5% of the mutant enzyme contains NADH during steady-state turnover by adding a large excess of dTDPglucose, compared to 45% of the wild-type enzyme); D135A (222fold decrease in turnover number for dTDP-glucose compared to wild-type value, 1.2fold increase in KM-value for dTDP-glucose compared to wild-type value. 30% of the mutant enzyme contains NADH during steady-state turnover by adding a large excess of dTDPglucose, compared to 45% of the wild-type enzyme); D135N (124fold decrease in turnover number for dTDP-glucose compared to wild-type value, 1.3fold increase in KM-value for dTDP-glucose compared to wild-type value. 9% of the mutant enzyme contains NADH during steady-state turnover by adding a large excess of dTDPglucose, compared to 45% of the wild-type enzyme); D135N/E136Q (204fold decrease in turnover number for dTDP-glucose compared to wild-type value, 3.2fold increase in KM-value for dTDP-glucose compared to wild-type value. Less than 0.5% of the mutant enzyme contains NADH during steady-state turnover by adding a large excess of dTDPglucose, compared to 45% of the wild-type enzyme); E136A (288fold decrease in turnover number for dTDP-glucose compared to wild-type value, 2fold increase in KM-value for dTDP-glucose compared to wild-type value. Less than 0.5% of the mutant enzyme contains NADH during steady-state turnover by adding a large excess of dTDPglucose, compared to 45% of the wild-type enzyme); E136Q (67fold decrease in turnover number for dTDP-glucose compared to wild-type value, 1.5fold increase in KM-value for dTDP-glucose compared to wild-type value. 3% of the mutant enzyme contains NADH during steady-state turnover by adding a large excess of dTDPglucose, compared to 45% of the wild-type enzyme); E198Q (258fold decrease in turnover number for dTDP-glucose compared to wild-type value, 1.8fold increase in KM-value for dTDP-glucose compared to wild-type value. Less than 0.5% of the mutant enzyme contains NADH during steady-state turnover by adding a large excess of dTDPglucose, compared to 45% of the wild-type enzyme); H232A (57.6fold decrease in turnover number for dTDP-glucose compared to wild-type value, 1.8fold decrease in KM-value for dTDP-glucose compared to wild-type value); H232N (6.8fold decrease in turnover number for dTDP-glucose compared to wild-type value, 1.2fold decrease in KM-value for dTDP-glucose compared to wild-type value. 3% of the mutant enzyme contains NADH during steady-state turnover by adding a large excess of dTDPglucose, compared to 45% of the wild-type enzyme); H232Q (114fold decrease in turnover number for dTDP-glucose compared to wild-type value, 1.3fold increase in KM-value for dTDP-glucose compared to wild-type value. Less than 0.5% of the mutant enzyme contains NADH during steady-state turnover by adding a large excess of dTDPglucose, compared to 45% of the wild-type enzyme); K199M (115fold decrease in turnover number for dTDP-glucose compared to wild-type value, 1.3fold increase in KM-value for dTDP-glucose compared to wild-type value. 2% of the mutant enzyme contains NADH during steady-state turnover by adding a large excess of dTDPglucose, compared to 45% of the wild-type enzyme); K199R (288fold decrease in turnover number for dTDP-glucose compared to wild-type value, 2.2fold increase in KM-value for dTDP-glucose compared to wild-type value. 2% of the mutant enzyme contains NADH during steady-state turnover by adding a large excess of dTDPglucose, compared to 45% of the wild-type enzyme); N190A (551fold decrease in turnover number for dTDP-glucose compared to wild-type value, 0.92fold increase in KM-value for dTDP-glucose compared to wild-type value. Less than 0.5% of the mutant enzyme contains NADH during steady-state turnover by adding a large excess of dTDPglucose, compared to 45% of the wild-type enzyme)
Variants: N190D (441fold decrease in turnover number for dTDP-glucose compared to wild-type value, fold 4.2increase in KM-value for dTDP-glucose compared to wild-type value. Less than 0.5% of the mutant enzyme contains NADH during steady-state turnover by adding a large excess of dTDPglucose, compared to 45% of the wild-type enzyme); N190H (217fold decrease in turnover number for dTDP-glucose compared to wild-type value, 1.2fold increase in KM-value for dTDP-glucose compared to wild-type value); Y301F (117fold decrease in turnover number for dTDP-glucose compared to wild-type value, 5.2fold increase in KM-value for dTDP-glucose compared to wild-type value. 39% of the mutant enzyme contains NADH during steady-state turnover by adding a large excess of dTDPglucose, compared to 45% of the wild-type enzyme)

Gerratana, B.; Cleland, W.W.; Frey, P.A. Mechanistic roles of Thr134, Tyr160, and Lys 164 in the reaction catalyzed by dTDP-glucose 4,6-dehydratase (2001), Biochemistry, 40, 9187-9195.
Organisms: Escherichia coli
Protein: rffG (P27830)
Substrates and products: dTDP-glucose -> dTDP-4-dehydro-6-deoxy-D-glucose + H2O
Cofactors: NADH (purified enzyme contains coenzyme in the reduced form. The bound NADH is oxidized to NAD+ by adding dTDP-4-keto-6-deoxyglucose. When all the coenzyme is in the oxidized form, the dTDP-sugars remove from the enzyme. In the Y160A variant, almost 98% of the coenzyme is tightly bound NADH. Variants K164M, T134V and Y160F contain 62%, 56% and 35% of bound NADH respectively)
KM: 0.006 mM for dTDP-glucose (pH 7.5, 37°C, wild-type enzyme); 0.007 mM for dTDP-glucose (pH 7.5, 37°C, mutant enzyme T134A); 0.0073 mM for dTDP-glucose (pH 7.5, 37°C, mutant enzyme Y160F); 0.017 mM for dTDP-glucose (pH 7.5, 37°C, mutant enzyme Y160A); 0.02 mM for dTDP-glucose (pH 7.5, 37°C, mutant enzyme T134V); 0.022 mM for dTDP-glucose (pH 7.5, 37°C, mutant enzyme T134S); 0.052 mM for dTDP-glucose (pH 7.5, 37°C, mutant enzyme K164M); 0.09 mM for dTDP-glucose (pH 7.5, 37°C, mutant enzyme K164A)
kcat: 0.0198 s-1 for dTDP-glucose (pH 7.5, 37°C, mutant enzyme Y160A); 0.0207 s-1 for dTDP-glucose (pH 7.5, 37°C, mutant enzyme T134V); 0.021 s-1 for dTDP-glucose (pH 7.5, 37°C, mutant enzyme T134A); 0.0258 s-1 for dTDP-glucose (pH 7.5, 37°C, mutant enzyme Y160F); 0.051 s-1 for dTDP-glucose (pH 7.5, 37°C, mutant enzyme K164M); 0.14 s-1 for dTDP-glucose (pH 7.5, 37°C, mutant enzyme K164A); 2.4 s-1 for dTDP-glucose (pH 7.5, 37°C, mutant enzyme T134S); 4.9 s-1 for dTDP-glucose (pH 7.5, 37°C, wild-type enzyme)
Variants: K164A (15fold increase in Km-value for dTDP-glucose, 820fold decrease in ratio of turnover number to Km-value for dTDP-glucose, 34fold decrease in turnover-number for dTDP-glucose); K164M (8.7fold increase in Km-value for dTDP-glucose, 837fold decrease in ratio of turnover number to Km-value for dTDP-glucose, 96fold decrease in turnover-number for dTDP-glucose); T134A (1.2fold increase in Km-value for dTDP-glucose, 283fold decrease in ratio of turnover number to Km-value for dTDP-glucose, 233fold decrease in turnover-number for dTDP-glucose); T134S (3.7fold increase in Km-value for dTDP-glucose, 7.5fold decrease in ratio of turnover number to Km-value for dTDP-glucose, 2fold decrease in turnover-number for dTDP-glucose); T134V (3.3fold increase in Km-value for dTDP-glucose, 788fold decrease in ratio of turnover number to Km-value for dTDP-glucose, 237fold decrease in turnover-number for dTDP-glucose); Y160A (2.8fold increase in Km-value for dTDP-glucose, 683fold decrease in ratio of turnover number to Km-value for dTDP-glucose, 247fold decrease in turnover-number for dTDP-glucose); Y160F (1.2fold increase in Km-value for dTDP-glucose, 234fold decrease in ratio of turnover number to Km-value for dTDP-glucose, 190fold decrease in turnover-number for dTDP-glucose)

Hegeman, A.D.; Gross, J.W.; Frey, P.A. Concerted and stepwise dehydration mechanisms observed in wild-type and mutated Escherichia coli dTDP-glucose 4,6-dehydratase (2002), Biochemistry, 41, 2797-2804.
Organisms: Escherichia coli
Substrates and products: dTDP-glucose -> dTDP-4-dehydro-6-deoxy-D-glucose + H2O (the conversion takes place in three steps: dehydrogenation to dTDP-4-ketoglucose, dehydration to dTDP-4-ketoglucose-5,6-ene and rereduction of C6 to the methyl group)
Cofactors: NAD+ (tightly bound coenzyme)
Variants: D135A (switch from a concerted to stepwise dehydration mechanism is due to the loss of control over the glucosyl C5C6 bond rotation in the active site); D135N (switch from a concerted to stepwise dehydration mechanism is due to the loss of control over the glucosyl C5C6 bond rotation in the active site)

Allard, S.T.; Cleland, W.W.; Holden, H.M. High resolution X-ray structure of dTDP-glucose 4,6-dehydratase from Streptomyces venezuelae (2004), J. Biol. Chem., 279, 2211-2220.
Organisms: Streptomyces venezuelae
Substrates and products: dTDP-glucose -> dTDP-4-dehydro-6-deoxy-D-glucose + H2O
Crystal structure: wild-type and mutant enzyme D128N/E129Q crystallized as a complex with NAD+ and the substrate dTDP-glucose
Names used: DesIV